Gastric cancer network 2
Organism: Bos taurus. WikiPathways WP3139.
This pathway was inferred from Homo sapiens pathway WP2363 with a 88.0% conversion rate.
Classified as: stomach cancer; gastric adenocarcinoma; disease pathway; cancer pathway

Network generated by mapping candidate oncogenes and tumor suppressor genes identified by integrated analysis of expression array and aCGH data. Network generated by Ingenuity Pathway Analysis.

Steps of the pathway (the order is not curated; it follows the arrows of the diagram):
1. SNRPN -- UBE2T
2. SNRPN -- TP53
3. UBE2T leads to FANCI
4. FANCI -- UBE2C
5. UBE2C -- UBE2C
6. TP53 leads to RNF144B
7. TP53 leads to COL9A1
8. TP53 leads to MTDH (dashed line)
9. TP53 leads to UBE2T (dashed line)
10. TP53 -- COL9A3
11. TP53 leads to RAD17 (dashed line)
12. TP53 leads to FANCI (dashed line)
13. TP53 -- RFC3
14. TP53 leads to TP53
15. TP53 -- S100A6
16. TP53 leads to EGFR
17. TP53 leads to UBE2C
18. TP53 leads to RFC4
19. TP53 leads to ATAD2 (dashed line)
20. TP53 leads to LBR
21. TP53 <-> MYC
22. TP53 -- CEBPZ
23. RNF144B -- UBE2T
24. COL9A1 -- COL9A3
25. RAD17 -- RFC4
26. RFC4 -- CHTF8 (DERPC)
27. RFC4 -- MYC
28. MYC leads to S100A6
29. MYC leads to UBE2C
30. MYC leads to Rfc? (dashed line)
31. MYC leads to RECCL4
32. MYC -- CEBPZ
33. MYC leads to CD48
34. MYC leads to LMNB2 (dashed line)
35. S100A6 -- S100A6
36. S100A6 -- CACYBP
37. CACYBP -- CACYBP
38. Rfc? leads to RFC3
39. Rfc? leads to RFC4
40. RFC3 -- RAD17
41. RFC3 -- DSCC1
42. RFC3 -- RFC4
43. RFC3 -- CHTF8 (DERPC)
44. DSCC1 -- RFC4
45. DSCC1 -- CHTF8 (DERPC)
46. RECCL4 -- RECCL4
47. RECCL4 leads to LMNB2
48. EGFR leads to EGFR
49. EGFR -- MYC
50. EGFR inhibits TOP2A (dashed line)
51. EGFR -- CTNNB1
52. TOP2A leads to MYC (dashed line)
53. TOP2A -- TOP2A
54. CTNNB1 <-> TP53
55. CTNNB1 -- CACYBP
56. CTNNB1 <-> MYC
57. CTNNB1 leads to CTNNB1
58. CTNNB1 -- AHCTF1
59. CTNNB1 -- BRIX1
60. BRIX1 -- CD48
61. ATAD2 leads to MYC (dashed line)
62. LBR -- MYC
63. CHTF18 -- RFC3
64. CHTF18 -- DSCC1
65. CHTF18 -- RFC4
66. CHTF18 -- CHTF8 (DERPC)
67. PLAC8 (PLAC8B) leads to TP53 (dashed line)
68. OTUD5 -- TP53
69. OTUD5 -- CACYBP
70. bta-let-7e leads to FAM91A1
71. bta-let-7e leads to LBR
72. bta-let-7e leads to AHCTF1
73. Basc leads to RFC4
74. Basc leads to Rfc?

Gene products (31): MTDH, CD48, LMNB2, UBE2C, COL9A3, PLAC8B, TP53, COL9A1, UBE2T, RNF144B, FANCI, SNRPN, RAD17, DSCC1, RFC3, CHTF18, TOP2A, LBR, OTUD5, CACYBP, AHCTF1, CTNNB1, bta-let-7e, FAM91A1, ATAD2, CEBPZ, MYC, BRIX1, DERPC, RFC4, EGFR

References:
- Fan B et al. (2012) Integration of DNA copy number alterations and transcriptional expression analysis in human gastric cancer. PLoS One. PMID 22539939